Clinical application strategies targeting lactate metabolism
Targeting Lactate and Lactylation in Cancer Metabolism and Immunotherapy. Jiajing Gong, et al. Adv Sci (Weinh). 2026 Jun;13(35). PMC13292233, F5

Clinical application strategies targeting lactate metabolism. The lactate metabolism pathway involves various steps of lactate production, shuttling, and depletion. Clinical application strategies are formulated by targeting key enzymes involved in lactate metabolic processes. Besides, lactylation can also be regulated by targeting lactyltransferase and delactylase. Abbreviations: AARS1, Alanyl‐tRNA synthetase 1; CAF, Cancer‐associated fibroblast; GLUT, Glucose transporter; HDAC, Histone deacetylase; H2O2, Hydrogen peroxide; La, Lactyl group; LDH, Lactate dehydrogenase; LOx, Lactate oxidase; MCT1, Monocarboxylate transporter 1; MCT4, Monocarboxylate transporter 4; O2, Oxygen; PC, Pyruvate carboxylase; PDH, Pyruvate dehydrogenase; PKM2, Pyruvate kinase M2; p300, E1A‐binding protein p300; ROS, Reactive oxygen species; SIRT1, Sirtuin 1; TCA, Tricarboxylic acid cycle
